RHEA:15889: glutaminase (part 2 of 7)

Enzyme classification: EC 3.5.1.2, glutaminase; EC 3.5.1.38, glutamin-(asparagin-)ase
Equation: L-glutamine + H2O = L-glutamate + NH4(+)
Left side:
- L-glutamine [L-glutamine zwitterion]: CHEBI:58359; formula C5H10N2O3, charge 0; SMILES NC(=O)CC[C@H]([NH3+])C(=O)[O-]
- H2O [water]: CHEBI:15377; formula H2O, charge 0; SMILES O
Right side:
- L-glutamate [L-glutamate(1−)]: CHEBI:29985; formula C5H8NO4, charge -1; SMILES [NH3+][C@@H](CCC(=O)[O-])C(=O)[O-]
- NH4(+) [ammonium]: CHEBI:28938; formula H4N, charge 1; SMILES [NH4+]
Reaction SMILES (left to right): NC(=O)CC[C@H]([NH3+])C(=O)[O-].[H]O[H]>>[NH3+][C@@H](CCC(=O)[O-])C(=O)[O-].[H][N+]([H])([H])[H]
Status: approved, chemically balanced.
Gene Ontology function: GO:0004359 glutaminase activity
Cross-references: EcoCyc GLUTAMIN-RXN; MetaCyc GLUTAMIN-RXN; M-CSA M0301; Reactome R-HSA-70609.5; KEGG R00256
Comment: RHEA:15889 part of RHEA:11672 RHEA:15889 part of RHEA:11680 RHEA:15889 part of RHEA:12128 RHEA:15889 part of RHEA:12228 RHEA:15889 part of RHEA:13753 RHEA:15889 part of RHEA:14513 RHEA:15889 part of RHEA:15501 RHEA:15889 part of RHEA:17521 RHEA:15889 part of RHEA:18633 RHEA:15889 part of RHEA:21732 RHEA:15889 part of RHEA:24793 RHEA:15889 part of RHEA:26426 RHEA:15889 part of RHEA:31507 RHEA:15889 part of RHEA:57928 RHEA:15889 part of RHEA:69568

- Bifidobacterium longum subsp. infantis (strain ATCC 15697 / DSM 20088 / JCM 1222 / NCTC 11817 / S12): carA, Carbamoyl phosphate synthase small chain (B7GPW1; by sequence model); gatA, Aspartyl/glutamyl-tRNA(Asn/Gln) amidotransferase subunit A (B7GTU6; by sequence model)
- Blochmanniella floridana: pyrG, CTP synthase (Q7VQH4; by sequence model); hisH, Imidazole glycerol phosphate synthase subunit HisH (Q7VQW7; by sequence model)
- Blochmanniella pennsylvanica (strain BPEN): hisH, Imidazole glycerol phosphate synthase subunit HisH (Q492K0; by sequence model); pyrG, CTP synthase (Q493N6; by sequence model)
- Bordetella avium (strain 197N): gatA, Aspartyl/glutamyl-tRNA(Asn/Gln) amidotransferase subunit A (Q2KU72; by sequence model); glsA, Glutaminase (Q2KVV8; by sequence model); pyrG, CTP synthase (Q2KZF8; by sequence model)
- Bordetella bronchiseptica (strain ATCC BAA-588 / NCTC 13252 / RB50) (Alcaligenes bronchisepticus): pyrG, CTP synthase (Q7WD72; by sequence model); hisH, Imidazole glycerol phosphate synthase subunit HisH (Q7WDY1; by sequence model); gatA, Aspartyl/glutamyl-tRNA(Asn/Gln) amidotransferase subunit A (Q7WEV1; by sequence model)
- Bordetella parapertussis (strain 12822 / ATCC BAA-587 / NCTC 13253): hisH, Imidazole glycerol phosphate synthase subunit HisH (Q7W2Y1; by sequence model); gatA, Aspartyl/glutamyl-tRNA(Asn/Gln) amidotransferase subunit A (Q7W3H7; by sequence model); pyrG, CTP synthase (Q7W5N6; by sequence model)
- Bordetella pertussis (strain Tohama I / ATCC BAA-589 / NCTC 13251): gatA, Aspartyl/glutamyl-tRNA(Asn/Gln) amidotransferase subunit A (Q7VSN2; by sequence model); hisH, Imidazole glycerol phosphate synthase subunit HisH (Q7VSY8; by sequence model); pyrG, CTP synthase (Q7VW76; by sequence model)
- Bordetella petrii (strain ATCC BAA-461 / DSM 12804 / CCUG 43448 / CIP 107267 / Se-1111R): gatA, Aspartyl/glutamyl-tRNA(Asn/Gln) amidotransferase subunit A (A9I0H5; by sequence model); pyrG, CTP synthase (A9IIP5; by sequence model)
- Borrelia garinii subsp. bavariensis (strain ATCC BAA-2496 / DSM 23469 / PBi) (Borreliella bavariensis): pyrG, CTP synthase (Q660U9; by sequence model); gatA, Aspartyl/glutamyl-tRNA(Asn/Gln) amidotransferase subunit A (Q661S5; by sequence model)
- Borreliella afzelii (strain PKo) (Borrelia afzelii): pyrG, CTP synthase (Q0SMT3; by sequence model); gatA, Aspartyl/glutamyl-tRNA(Asn/Gln) amidotransferase subunit A (Q0SNH0; by sequence model)
- Borreliella burgdorferi (strain ATCC 35210 / DSM 4680 / CIP 102532 / B31) (Borrelia burgdorferi): gatA, Aspartyl/glutamyl-tRNA(Asn/Gln) amidotransferase subunit A (O51317; by sequence model); pyrG, CTP synthase (O51522; by sequence model)
- Bos taurus (Bovine): ASNS, Asparagine synthetase [glutamine-hydrolyzing] (Q1LZA3; physiological direction left-to-right; by similarity); CTPS2, CTP synthase 2 (Q1RMS2; physiological direction left-to-right; by similarity); QRSL1, Glutamyl-tRNA(Gln) amidotransferase subunit A, mitochondrial (Q29RP9; by sequence model)
- Brachyspira hyodysenteriae (strain ATCC 49526 / WA1): gatA, Aspartyl/glutamyl-tRNA(Asn/Gln) amidotransferase subunit A (C0R074; by sequence model)
- Bradyrhizobium diazoefficiens (strain JCM 10833 / BCRC 13528 / IAM 13628 / NBRC 14792 / USDA 110): carA, Carbamoyl phosphate synthase small chain (Q89DR8; by sequence model); purQ, Phosphoribosylformylglycinamidine synthase subunit PurQ (Q89IB6; by sequence model); gatA, Aspartyl/glutamyl-tRNA(Asn/Gln) amidotransferase subunit A (Q89K29; by sequence model); pyrG, CTP synthase (Q89KU5; by sequence model); glsA2, Glutaminase 2 (Q89KV2); glsA1, Glutaminase 1 (Q89NA7); hisH, Imidazole glycerol phosphate synthase subunit HisH (Q89WM6; by sequence model)
- Bradyrhizobium sp. (strain BTAi1 / ATCC BAA-1182): pyrG, CTP synthase (A5EK18; by sequence model); gatA, Aspartyl/glutamyl-tRNA(Asn/Gln) amidotransferase subunit A (A5EKP4; by sequence model)
- Bradyrhizobium sp. (strain ORS 278): pyrG, CTP synthase (A4YVC9; by sequence model); gatA, Aspartyl/glutamyl-tRNA(Asn/Gln) amidotransferase subunit A (A4YWF1; by sequence model)
- Brevibacillus brevis (strain 47 / JCM 6285 / NBRC 100599): gatA, Aspartyl/glutamyl-tRNA(Asn/Gln) amidotransferase subunit A (C0Z4E4; by sequence model); pdxT, Pyridoxal 5'-phosphate synthase subunit PdxT (C0ZH53; by sequence model); purQ, Phosphoribosylformylglycinamidine synthase subunit PurQ (C0ZKC5; by sequence model)
- Brucella abortus (strain 2308): glsA, Glutaminase (Q2YK17; by sequence model); gatA, Aspartyl/glutamyl-tRNA(Asn/Gln) amidotransferase subunit A (Q2YKL3; by sequence model); carA, Carbamoyl phosphate synthase small chain (Q2YM22; by sequence model); purQ, Phosphoribosylformylglycinamidine synthase subunit PurQ (Q2YNG3; by sequence model); pyrG, CTP synthase (Q2YPU8; by sequence model); hisH, Imidazole glycerol phosphate synthase subunit HisH (Q2YQZ0; by sequence model)
- Brucella abortus (strain S19): pyrG, CTP synthase (B2S5Y5; by sequence model); carA, Carbamoyl phosphate synthase small chain (B2S6U9; by sequence model); gatA, Aspartyl/glutamyl-tRNA(Asn/Gln) amidotransferase subunit A (B2SB62; by sequence model); glsA, Glutaminase (B2SBQ3; by sequence model)
- Brucella abortus biovar 1 (strain 9-941): glsA, Glutaminase (Q577F0; by sequence model); gatA, Aspartyl/glutamyl-tRNA(Asn/Gln) amidotransferase subunit A (Q577Z3; by sequence model); hisH, Imidazole glycerol phosphate synthase subunit HisH (Q57AH5; by sequence model); carA, Carbamoyl phosphate synthase small chain (Q57C28; by sequence model); pyrG, CTP synthase (Q57D05; by sequence model); purQ, Phosphoribosylformylglycinamidine synthase subunit PurQ (Q57DR5; by sequence model)
- Brucella anthropi (strain ATCC 49188 / DSM 6882 / CCUG 24695 / JCM 21032 / LMG 3331 / NBRC 15819 / NCTC 12168 / Alc 37) (Ochrobactrum anthropi): carA, Carbamoyl phosphate synthase small chain (A6WZJ5; by sequence model); pyrG, CTP synthase (A6X0L6; by sequence model); gatA, Aspartyl/glutamyl-tRNA(Asn/Gln) amidotransferase subunit A (A6X562; by sequence model)
- Brucella canis (strain ATCC 23365 / NCTC 10854 / RM-666): pyrG, CTP synthase (A9M5E7; by sequence model); carA, Carbamoyl phosphate synthase small chain (A9M6F1; by sequence model); gatA, Aspartyl/glutamyl-tRNA(Asn/Gln) amidotransferase subunit A (A9MBN4; by sequence model); glsA, Glutaminase (A9ME88; by sequence model)
- Brucella melitensis biotype 1 (strain ATCC 23456 / CCUG 17765 / NCTC 10094 / 16M): gatA, Aspartyl/glutamyl-tRNA(Asn/Gln) amidotransferase subunit A (Q8YC57; by sequence model); hisH, Imidazole glycerol phosphate synthase subunit HisH (Q8YE35; by sequence model); purQ, Phosphoribosylformylglycinamidine synthase subunit PurQ (Q8YGN4; by sequence model); pyrG, CTP synthase (Q8YHF2; by sequence model); carA, Carbamoyl phosphate synthase small chain (Q8YIB8; by sequence model)
- Brucella melitensis biotype 2 (strain ATCC 23457): carA, Carbamoyl phosphate synthase small chain (C0REC2; by sequence model); pyrG, CTP synthase (C0RJA5; by sequence model); gatA, Aspartyl/glutamyl-tRNA(Asn/Gln) amidotransferase subunit A (C0RLB5; by sequence model)
- Brucella ovis (strain ATCC 25840 / 63/290 / NCTC 10512): pyrG, CTP synthase (A5VQQ9; by sequence model); carA, Carbamoyl phosphate synthase small chain (A5VRM1; by sequence model); gatA, Aspartyl/glutamyl-tRNA(Asn/Gln) amidotransferase subunit A (A5VUS6; by sequence model)
- Brucella suis (strain ATCC 23445 / NCTC 10510): glsA, Glutaminase (A9WY35; by sequence model); gatA, Aspartyl/glutamyl-tRNA(Asn/Gln) amidotransferase subunit A (A9WYR3; by sequence model); pyrG, CTP synthase (B0CGT4; by sequence model); carA, Carbamoyl phosphate synthase small chain (B0CHS0; by sequence model)
- Brucella suis biovar 1 (strain 1330): gatA, Aspartyl/glutamyl-tRNA(Asn/Gln) amidotransferase subunit A (Q8FW67; by sequence model); glsA, Glutaminase (Q8FWV5; by sequence model); hisH, Imidazole glycerol phosphate synthase subunit HisH (Q8FY09; by sequence model); carA, Carbamoyl phosphate synthase small chain (Q8FZJ8; by sequence model); pyrG, CTP synthase (Q8G0G1; by sequence model); purQ, Phosphoribosylformylglycinamidine synthase subunit PurQ (Q8G180; by sequence model)
- Buchnera aphidicola subsp. Acyrthosiphon pisum (strain 5A): pyrG, CTP synthase (B8D9J4; by sequence model)
- Buchnera aphidicola subsp. Acyrthosiphon pisum (strain APS) (Acyrthosiphon pisum symbiotic bacterium): hisH, Imidazole glycerol phosphate synthase subunit HisH (P57204); carA, Carbamoyl phosphate synthase small chain (P57245; by sequence model); pyrG, CTP synthase (P57491; by sequence model)
- Buchnera aphidicola subsp. Acyrthosiphon pisum (strain Tuc7): pyrG, CTP synthase (B8D7U6; by sequence model)
- Buchnera aphidicola subsp. Baizongia pistaciae (strain Bp): hisH, Imidazole glycerol phosphate synthase subunit HisH (P59501; by sequence model); carA, Carbamoyl phosphate synthase small chain (P59576; by sequence model); pyrG, CTP synthase (P59577; by sequence model)
- Buchnera aphidicola subsp. Diuraphis noxia: hisH, Imidazole glycerol phosphate synthase subunit HisH (Q84I56)
- Buchnera aphidicola subsp. Melaphis rhois: hisH, Imidazole glycerol phosphate synthase subunit HisH (Q84I55)
- Buchnera aphidicola subsp. Schizaphis graminum (strain Sg): pyrG, CTP synthase (P59039; by sequence model); carA, Carbamoyl phosphate synthase small chain (Q8K9Z6; by sequence model); hisH, Imidazole glycerol phosphate synthase subunit HisH (Q9ZHE3)
- Buchnera aphidicola subsp. Schlechtendalia chinensis: hisH, Imidazole glycerol phosphate synthase subunit HisH (Q84I54)
- Burkholderia ambifaria (strain ATCC BAA-244 / DSM 16087 / CCUG 44356 / LMG 19182 / AMMD) (Burkholderia cepacia (strain AMMD)): gatA, Aspartyl/glutamyl-tRNA(Asn/Gln) amidotransferase subunit A (Q0BAV4; by sequence model); pyrG, CTP synthase (Q0BDS1; by sequence model)
- Burkholderia ambifaria (strain MC40-6): gatA, Aspartyl/glutamyl-tRNA(Asn/Gln) amidotransferase subunit A (B1YPV8; by sequence model); pyrG, CTP synthase (B1YT11; by sequence model)
- Burkholderia cenocepacia (strain ATCC BAA-245 / DSM 16553 / LMG 16656 / NCTC 13227 / J2315 / CF5610) (Burkholderia cepacia (strain J2315)): gatA, Aspartyl/glutamyl-tRNA(Asn/Gln) amidotransferase subunit A (B4E7X6; by sequence model); pyrG, CTP synthase (B4EDA3; by sequence model)
- Burkholderia cenocepacia (strain HI2424): pyrG, CTP synthase (A0K8N3; by sequence model); gatA, Aspartyl/glutamyl-tRNA(Asn/Gln) amidotransferase subunit A (A0KBH9; by sequence model)
- Burkholderia lata (strain ATCC 17760 / DSM 23089 / LMG 22485 / NCIMB 9086 / R18194 / 383): gatA, Aspartyl/glutamyl-tRNA(Asn/Gln) amidotransferase subunit A (Q39BW3; by sequence model); pyrG, CTP synthase (Q39EV7; by sequence model); hisH, Imidazole glycerol phosphate synthase subunit HisH (Q39K87; by sequence model)
- Burkholderia mallei (strain ATCC 23344): hisH, Imidazole glycerol phosphate synthase subunit HisH (Q62GE3; by sequence model); pyrG, CTP synthase (Q62J08; by sequence model); gatA, Aspartyl/glutamyl-tRNA(Asn/Gln) amidotransferase subunit A (Q62MR4; by sequence model)
- Burkholderia mallei (strain NCTC 10229): gatA, Aspartyl/glutamyl-tRNA(Asn/Gln) amidotransferase subunit A (A2S8I9; by sequence model); pyrG, CTP synthase (A2SAU5; by sequence model)
- Burkholderia mallei (strain NCTC 10247): pyrG, CTP synthase (A3ML79; by sequence model); gatA, Aspartyl/glutamyl-tRNA(Asn/Gln) amidotransferase subunit A (A3MNR6; by sequence model)
- Burkholderia mallei (strain SAVP1): pyrG, CTP synthase (A1V5K4; by sequence model); gatA, Aspartyl/glutamyl-tRNA(Asn/Gln) amidotransferase subunit A (A1V776; by sequence model)
- Burkholderia multivorans (strain ATCC 17616 / 249): gatA, Aspartyl/glutamyl-tRNA(Asn/Gln) amidotransferase subunit A (A9AC51; by sequence model); pyrG, CTP synthase (A9AGW0; by sequence model); hisH, Imidazole glycerol phosphate synthase subunit HisH (Q845U9; by sequence model)
- Burkholderia orbicola (strain AU 1054): pyrG, CTP synthase (Q1BHS2; by sequence model); gatA, Aspartyl/glutamyl-tRNA(Asn/Gln) amidotransferase subunit A (Q1BSL2; by sequence model)
- Burkholderia orbicola (strain MC0-3): pyrG, CTP synthase (B1JUY8; by sequence model); gatA, Aspartyl/glutamyl-tRNA(Asn/Gln) amidotransferase subunit A (B1K0H7; by sequence model)
- Burkholderia pseudomallei (strain 1106a): gatA, Aspartyl/glutamyl-tRNA(Asn/Gln) amidotransferase subunit A (A3NQ45; by sequence model)
- Burkholderia pseudomallei (strain 1710b): hisH, Imidazole glycerol phosphate synthase subunit HisH (Q3JN00; by sequence model); pyrG, CTP synthase (Q3JQQ4; by sequence model); gatA, Aspartyl/glutamyl-tRNA(Asn/Gln) amidotransferase subunit A (Q3JXC1; by sequence model)
- Burkholderia pseudomallei (strain 668): gatA, Aspartyl/glutamyl-tRNA(Asn/Gln) amidotransferase subunit A (A3N4F4; by sequence model)
- Burkholderia pseudomallei (strain K96243): hisH, Imidazole glycerol phosphate synthase subunit HisH (Q63Q90; by sequence model); pyrG, CTP synthase (Q63SP8; by sequence model); gatA, Aspartyl/glutamyl-tRNA(Asn/Gln) amidotransferase subunit A (Q63YJ9; by sequence model)
- Burkholderia thailandensis (strain ATCC 700388 / DSM 13276 / CCUG 48851 / CIP 106301 / E264): pyrG, CTP synthase (Q2SXC7; by sequence model); gatA, Aspartyl/glutamyl-tRNA(Asn/Gln) amidotransferase subunit A (Q2T293; by sequence model)
- Burkholderia vietnamiensis (strain G4 / LMG 22486) (Burkholderia cepacia (strain R1808)): pyrG, CTP synthase (A4JFY7; by sequence model); gatA, Aspartyl/glutamyl-tRNA(Asn/Gln) amidotransferase subunit A (A4JIT0; by sequence model)
- Caenorhabditis elegans: pyr-1, Multifunctional protein pyr-1 (Q18990; by similarity); glna-2, Putative glutaminase 2 (Q19013); glna-3, Putative glutaminase 3 (Q93650)
- Caldanaerobacter subterraneus subsp. tengcongensis (strain DSM 15242 / JCM 11007 / NBRC 100824 / MB4) (Thermoanaerobacter tengcongensis): pyrG, CTP synthase (Q8R720; by sequence model); hisH, Imidazole glycerol phosphate synthase subunit HisH (Q8R883; by sequence model); pdxT, Pyridoxal 5'-phosphate synthase subunit PdxT (Q8RBJ4; by sequence model); carA, Carbamoyl phosphate synthase small chain (Q8RBK1; by sequence model); purQ, Phosphoribosylformylglycinamidine synthase subunit PurQ (Q8RBK6; by sequence model); gatA, Aspartyl/glutamyl-tRNA(Asn/Gln) amidotransferase subunit A (Q8RC40; by sequence model)
- Caldicellulosiruptor bescii (strain ATCC BAA-1888 / DSM 6725 / KCTC 15123 / Z-1320) (Anaerocellum thermophilum): pdxT, Pyridoxal 5'-phosphate synthase subunit PdxT (B9MKY8; by sequence model)
- Caldicellulosiruptor saccharolyticus (strain ATCC 43494 / DSM 8903 / Tp8T 6331): pdxT, Pyridoxal 5'-phosphate synthase subunit PdxT (A4XIB6; by sequence model)
- Caldivirga maquilingensis (strain ATCC 700844 / DSM 13496 / JCM 10307 / IC-167): pdxT, Pyridoxal 5'-phosphate synthase subunit PdxT (A8MAY1; by sequence model); pyrG, CTP synthase (A8MB89; by sequence model)
- Campylobacter concisus (strain 13826): gatA, Aspartyl/glutamyl-tRNA(Asn/Gln) amidotransferase subunit A (A8Z6P5; by sequence model)
- Campylobacter curvus (strain 525.92): gatA, Aspartyl/glutamyl-tRNA(Asn/Gln) amidotransferase subunit A (A7GX27; by sequence model)
- Campylobacter fetus subsp. fetus (strain 82-40): gatA, Aspartyl/glutamyl-tRNA(Asn/Gln) amidotransferase subunit A (A0RNK4; by sequence model)
- Campylobacter hominis (strain ATCC BAA-381 / DSM 21671 / CCUG 45161 / LMG 19568 / NCTC 13146 / CH001A): gatA, Aspartyl/glutamyl-tRNA(Asn/Gln) amidotransferase subunit A (A7I1S8; by sequence model)
- Campylobacter jejuni (strain RM1221): hisH2, Imidazole glycerol phosphate synthase subunit HisH 2 (Q5HSJ1; by sequence model); hisH1, Imidazole glycerol phosphate synthase subunit HisH 1 (Q5HT90; by sequence model); gatA, Aspartyl/glutamyl-tRNA(Asn/Gln) amidotransferase subunit A (Q5HU43; by sequence model); pyrG, CTP synthase (Q5HXD1; by sequence model)
- Campylobacter jejuni subsp. doylei (strain ATCC BAA-1458 / RM4099 / 269.97): pyrG, CTP synthase (A7H1B7; by sequence model); gatA, Aspartyl/glutamyl-tRNA(Asn/Gln) amidotransferase subunit A (A7H2U1; by sequence model)
- Campylobacter jejuni subsp. jejuni serotype O:2 (strain ATCC 700819 / NCTC 11168): hisH1, Imidazole glycerol phosphate synthase subunit HisH 1 (Q0P8U2); purQ, Phosphoribosylformylglycinamidine synthase subunit PurQ (Q9PHZ7; by sequence model); pyrG, CTP synthase (Q9PJ84; by sequence model); hisH2, Imidazole glycerol phosphate synthase subunit HisH 2 (Q9PM75); carA, Carbamoyl phosphate synthase small chain (Q9PMG8; by sequence model); gatA, Aspartyl/glutamyl-tRNA(Asn/Gln) amidotransferase subunit A (Q9PNN2; by sequence model)
- Campylobacter jejuni subsp. jejuni serotype O:23/36 (strain 81-176): pyrG, CTP synthase (A1VXA6; by sequence model); gatA, Aspartyl/glutamyl-tRNA(Asn/Gln) amidotransferase subunit A (A1W048; by sequence model); hisH1, Imidazole glycerol phosphate synthase subunit HisH 1 (A1W0U9)
- Campylobacter jejuni subsp. jejuni serotype O:6 (strain 81116 / NCTC 11828): pyrG, CTP synthase (A8FJJ0; by sequence model); gatA, Aspartyl/glutamyl-tRNA(Asn/Gln) amidotransferase subunit A (A8FMB2; by sequence model)
- Campylobacter lari (strain RM2100 / D67 / ATCC BAA-1060): gatA, Aspartyl/glutamyl-tRNA(Asn/Gln) amidotransferase subunit A (B9KD43; by sequence model)
- Candida albicans (strain SC5314 / ATCC MYA-2876) (Yeast): HER2, Glutamyl-tRNA(Gln) amidotransferase subunit A, mitochondrial (Q5AK64; by sequence model); CPA1, Carbamoyl phosphate synthase arginine-specific small chain (Q5AML6; by similarity)
- Candida albicans (strain WO-1) (Yeast): HER2, Glutamyl-tRNA(Gln) amidotransferase subunit A, mitochondrial (C4YRY0; by sequence model)
- Candida glabrata (strain ATCC 2001 / BCRC 20586 / JCM 3761 / NBRC 0622 / NRRL Y-65 / CBS 138) (Yeast) (Nakaseomyces glabratus): CPA1, Carbamoyl phosphate synthase arginine-specific small chain (Q6FQ30; by similarity)
- Canis lupus familiaris (Dog) (Canis familiaris): QRSL1, Glutamyl-tRNA(Gln) amidotransferase subunit A, mitochondrial (E2QUD0; by sequence model)
- Carboxydothermus hydrogenoformans (strain ATCC BAA-161 / DSM 6008 / Z-2901): pdxT, Pyridoxal 5'-phosphate synthase subunit PdxT (Q3A8Q0; by sequence model); gatA, Aspartyl/glutamyl-tRNA(Asn/Gln) amidotransferase subunit A (Q3AD36; by sequence model); hisH, Imidazole glycerol phosphate synthase subunit HisH (Q3AD50; by sequence model); purQ, Phosphoribosylformylglycinamidine synthase subunit PurQ (Q3AD65; by sequence model); pyrG, CTP synthase (Q3AFT7; by sequence model)
- Caulobacter sp. (strain K31): pyrG, CTP synthase (B0SYY1; by sequence model); gatA, Aspartyl/glutamyl-tRNA(Asn/Gln) amidotransferase subunit A (B0T193; by sequence model)
- Caulobacter vibrioides (strain ATCC 19089 / CIP 103742 / CB 15) (Caulobacter crescentus): hisH, Imidazole glycerol phosphate synthase subunit HisH (Q9A231); carA, Carbamoyl phosphate synthase small chain (Q9A4J7; by sequence model); purQ, Phosphoribosylformylglycinamidine synthase subunit PurQ (Q9A5F3; by sequence model); gatA, Aspartyl/glutamyl-tRNA(Asn/Gln) amidotransferase subunit A (Q9A5L0; by sequence model); pyrG, CTP synthase (Q9A7K3; by sequence model); glsA, Glutaminase (Q9ABF2; by sequence model)
- Caulobacter vibrioides (strain NA1000 / CB15N) (Caulobacter crescentus): pyrG, CTP synthase (B8GW64; by sequence model); glsA, Glutaminase (B8GYE8; by sequence model); gatA, Aspartyl/glutamyl-tRNA(Asn/Gln) amidotransferase subunit A (B8GZJ5; by sequence model)
- Cellvibrio japonicus (strain Ueda107) (Pseudomonas fluorescens subsp. cellulosa): gatA, Aspartyl/glutamyl-tRNA(Asn/Gln) amidotransferase subunit A (B3PC08; by sequence model)
- Cenarchaeum symbiosum (strain A): pdxT, Pyridoxal 5'-phosphate synthase subunit PdxT (A0RTP4; by sequence model); gatA, Aspartyl/glutamyl-tRNA(Asn/Gln) amidotransferase subunit A (A0RU64; by sequence model)
- Cereibacter sphaeroides (strain ATCC 17023 / DSM 158 / JCM 6121 / CCUG 31486 / LMG 2827 / NBRC 12203 / NCIMB 8253 / ATH 2.4.1.) (Rhodobacter sphaeroides): hisH, Imidazole glycerol phosphate synthase subunit HisH (O33565); pyrG, CTP synthase (Q3J0Z1; by sequence model); gatA, Aspartyl/glutamyl-tRNA(Asn/Gln) amidotransferase subunit A (Q3J459; by sequence model); purQ, Phosphoribosylformylglycinamidine synthase subunit PurQ (Q3J4K2; by sequence model)
- Cereibacter sphaeroides (strain ATCC 17025 / ATH 2.4.3) (Rhodobacter sphaeroides): pyrG, CTP synthase (A4WQW2; by sequence model); gatA, Aspartyl/glutamyl-tRNA(Asn/Gln) amidotransferase subunit A (A4WUQ2; by sequence model)
- Cereibacter sphaeroides (strain ATCC 17029 / ATH 2.4.9) (Rhodobacter sphaeroides): gatA, Aspartyl/glutamyl-tRNA(Asn/Gln) amidotransferase subunit A (A3PI90; by sequence model); pyrG, CTP synthase (A3PLA0; by sequence model)
- Cereibacter sphaeroides (strain KD131 / KCTC 12085) (Rhodobacter sphaeroides): pyrG, CTP synthase (B9KKB0; by sequence model); gatA, Aspartyl/glutamyl-tRNA(Asn/Gln) amidotransferase subunit A (B9KPF8; by sequence model)
- Chaetomium globosum (strain ATCC 6205 / CBS 148.51 / DSM 1962 / NBRC 6347 / NRRL 1970) (Soil fungus): CPA1, Carbamoyl phosphate synthase arginine-specific small chain (Q2H132; by similarity)
- Chelativorans sp. (strain BNC1): pyrG, CTP synthase (Q11HU6; by sequence model); gatA, Aspartyl/glutamyl-tRNA(Asn/Gln) amidotransferase subunit A (Q11IL4; by sequence model); purQ, Phosphoribosylformylglycinamidine synthase subunit PurQ (Q11IV0; by sequence model)
- Chlamydia abortus (strain DSM 27085 / S26/3) (Chlamydophila abortus): pyrG, CTP synthase (Q5L5S1; by sequence model); gatA, Aspartyl/glutamyl-tRNA(Asn/Gln) amidotransferase subunit A (Q5L6I9; by sequence model)
- Chlamydia caviae (strain ATCC VR-813 / DSM 19441 / 03DC25 / GPIC) (Chlamydophila caviae): pyrG, CTP synthase (Q822T2; by sequence model)
- Chlamydia felis (strain Fe/C-56) (Chlamydophila felis): gatA, Aspartyl/glutamyl-tRNA(Asn/Gln) amidotransferase subunit A (Q253Q1; by sequence model); pyrG, CTP synthase (Q254V9; by sequence model)
- Chlamydia muridarum (strain MoPn / Nigg): pyrG, CTP synthase (Q9PKL0; by sequence model); gatA, Aspartyl/glutamyl-tRNA(Asn/Gln) amidotransferase subunit A (Q9PL37; by sequence model)
- Chlamydia pneumoniae (Chlamydophila pneumoniae): pyrG, CTP synthase (Q9Z8U8; by sequence model); gatA, Aspartyl/glutamyl-tRNA(Asn/Gln) amidotransferase subunit A (Q9Z9G7; by sequence model)
- Chlamydia trachomatis serovar A (strain ATCC VR-571B / DSM 19440 / HAR-13): pyrG, CTP synthase (Q3KMH9; by sequence model); gatA, Aspartyl/glutamyl-tRNA(Asn/Gln) amidotransferase subunit A (Q3KN19; by sequence model)
- Chlamydia trachomatis serovar D (strain ATCC VR-885 / DSM 19411 / UW-3/Cx): gatA, Aspartyl/glutamyl-tRNA(Asn/Gln) amidotransferase subunit A (O84006; by sequence model); pyrG, CTP synthase (Q59321; by sequence model)
- Chlamydia trachomatis serovar L2 (strain ATCC VR-902B / DSM 19102 / 434/Bu): gatA, Aspartyl/glutamyl-tRNA(Asn/Gln) amidotransferase subunit A (B0B9B0; by sequence model); pyrG, CTP synthase (B0B9T3; by sequence model)
- Chlamydia trachomatis serovar L2b (strain UCH-1/proctitis): gatA, Aspartyl/glutamyl-tRNA(Asn/Gln) amidotransferase subunit A (B0BAY9; by sequence model); pyrG, CTP synthase (B0BBG3; by sequence model)
- Chlorobaculum parvum (strain DSM 263 / NCIMB 8327) (Chlorobium vibrioforme subsp. thiosulfatophilum): purQ, Phosphoribosylformylglycinamidine synthase subunit PurQ (B3QMT1; by sequence model); gatA, Aspartyl/glutamyl-tRNA(Asn/Gln) amidotransferase subunit A (B3QQF5; by sequence model); pyrG, CTP synthase (B3QRL0; by sequence model)
- Chlorobaculum tepidum (strain ATCC 49652 / DSM 12025 / NBRC 103806 / TLS) (Chlorobium tepidum): pyrG, CTP synthase (P59040; by sequence model); purQ, Phosphoribosylformylglycinamidine synthase subunit PurQ (Q8KCS5; by sequence model); hisH, Imidazole glycerol phosphate synthase subunit HisH (Q8KF56; by sequence model); gatA, Aspartyl/glutamyl-tRNA(Asn/Gln) amidotransferase subunit A (Q8KFQ4; by sequence model); carA, Carbamoyl phosphate synthase small chain (Q8KGA2; by sequence model)
- Chlorobium chlorochromatii (strain CaD3): pyrG, CTP synthase (Q3ANY4; by sequence model); purQ, Phosphoribosylformylglycinamidine synthase subunit PurQ (Q3AS25; by sequence model); hisH, Imidazole glycerol phosphate synthase subunit HisH (Q3AT63; by sequence model); gatA, Aspartyl/glutamyl-tRNA(Asn/Gln) amidotransferase subunit A (Q3ATD7; by sequence model)
- Chlorobium limicola (strain DSM 245 / NBRC 103803 / 6330): pyrG, CTP synthase (B3EE77; by sequence model); gatA, Aspartyl/glutamyl-tRNA(Asn/Gln) amidotransferase subunit A (B3EFE2; by sequence model)
- Chlorobium luteolum (strain DSM 273 / BCRC 81028 / 2530) (Pelodictyon luteolum): gatA, Aspartyl/glutamyl-tRNA(Asn/Gln) amidotransferase subunit A (Q3B228; by sequence model); hisH, Imidazole glycerol phosphate synthase subunit HisH (Q3B286; by sequence model); purQ, Phosphoribosylformylglycinamidine synthase subunit PurQ (Q3B397; by sequence model); pyrG, CTP synthase (Q3B6P1; by sequence model)
- Chlorobium phaeobacteroides (strain BS1): pyrG, CTP synthase (B3EK39; by sequence model); gatA, Aspartyl/glutamyl-tRNA(Asn/Gln) amidotransferase subunit A (B3EM22; by sequence model)
- Chlorobium phaeobacteroides (strain DSM 266 / SMG 266 / 2430): gatA, Aspartyl/glutamyl-tRNA(Asn/Gln) amidotransferase subunit A (A1BDI1; by sequence model); pyrG, CTP synthase (A1BJR8; by sequence model)
- Chlorobium phaeovibrioides (strain DSM 265 / 1930) (Prosthecochloris vibrioformis (strain DSM 265)): pyrG, CTP synthase (A4SCI7; by sequence model); gatA, Aspartyl/glutamyl-tRNA(Asn/Gln) amidotransferase subunit A (A4SGD2; by sequence model)
- Chloroflexus aggregans (strain MD-66 / DSM 9485): pdxT, Pyridoxal 5'-phosphate synthase subunit PdxT (B8G664; by sequence model); gatA, Aspartyl/glutamyl-tRNA(Asn/Gln) amidotransferase subunit A (B8G974; by sequence model); hisH, Imidazole glycerol phosphate synthase subunit HisH (B8G9S3; by sequence model); pyrG, CTP synthase (B8GAQ5; by sequence model)
- Chloroflexus aurantiacus (strain ATCC 29364 / DSM 637 / Y-400-fl): pyrG, CTP synthase (B9LB79; by sequence model); gatA, Aspartyl/glutamyl-tRNA(Asn/Gln) amidotransferase subunit A (B9LER8; by sequence model); hisH, Imidazole glycerol phosphate synthase subunit HisH (B9LI74; by sequence model); pdxT, Pyridoxal 5'-phosphate synthase subunit PdxT (B9LIK4; by sequence model)
- Chloroflexus aurantiacus (strain ATCC 29366 / DSM 635 / J-10-fl): gatA, Aspartyl/glutamyl-tRNA(Asn/Gln) amidotransferase subunit A (A9WCD8; by sequence model); hisH, Imidazole glycerol phosphate synthase subunit HisH (A9WD25; by sequence model); pdxT, Pyridoxal 5'-phosphate synthase subunit PdxT (A9WFU0; by sequence model); pyrG, CTP synthase (A9WJ75; by sequence model)
- Chloroherpeton thalassium (strain ATCC 35110 / GB-78): pyrG, CTP synthase (B3QWC0; by sequence model); gatA, Aspartyl/glutamyl-tRNA(Asn/Gln) amidotransferase subunit A (B3QYQ7; by sequence model)
- Christiangramia forsetii (strain DSM 17595 / CGMCC 1.15422 / KT0803) (Gramella forsetii): pyrG, CTP synthase (A0M3I8; by sequence model); glsA, Glutaminase (A0M4Z1; by sequence model)
- Chromobacterium violaceum (strain ATCC 12472 / DSM 30191 / JCM 1249 / CCUG 213 / NBRC 12614 / NCIMB 9131 / NCTC 9757 / MK): gatA, Aspartyl/glutamyl-tRNA(Asn/Gln) amidotransferase subunit A (Q7NPY7; by sequence model); glsA, Glutaminase (Q7NQH9; by sequence model); pyrG, CTP synthase (Q7NSG9; by sequence model); hisH, Imidazole glycerol phosphate synthase subunit HisH (Q7P0F1; by sequence model)
- Chromohalobacter israelensis (strain ATCC BAA-138 / DSM 3043 / CIP 106854 / NCIMB 13768 / 1H11) (Chromohalobacter salexigens): gatA, Aspartyl/glutamyl-tRNA(Asn/Gln) amidotransferase subunit A (Q1QVB5; by sequence model); pyrG, CTP synthase (Q1QZX9; by sequence model)
- Citrifermentans bemidjiense (strain ATCC BAA-1014 / DSM 16622 / JCM 12645 / Bem) (Geobacter bemidjiensis): gatA, Aspartyl/glutamyl-tRNA(Asn/Gln) amidotransferase subunit A (B5ED19; by sequence model)
- Citrobacter koseri (strain ATCC BAA-895 / CDC 4225-83 / SGSC4696): glsA, Glutaminase (A8AGR2; by sequence model); pyrG, CTP synthase (A8ANY8; by sequence model)
- Clavibacter michiganensis subsp. michiganensis (strain NCPPB 382): glsA, Glutaminase (A5CLW1; by sequence model); pdxT, Pyridoxal 5'-phosphate synthase subunit PdxT (A5CS10; by sequence model)
- Clavibacter sepedonicus (Clavibacter michiganensis subsp. sepedonicus): pdxT, Pyridoxal 5'-phosphate synthase subunit PdxT (B0REB6; by sequence model)
- Clostridioides difficile (strain 630) (Peptoclostridium difficile): glsA, Glutaminase (Q189A6; by sequence model)
- Clostridium acetobutylicum (strain ATCC 824 / DSM 792 / JCM 1419 / IAM 19013 / LMG 5710 / NBRC 13948 / NRRL B-527 / VKM B-1787 / 2291 / W): gatA2, Aspartyl/glutamyl-tRNA(Asn/Gln) amidotransferase subunit A-2 (Q97EX8; by sequence model); pyrG, CTP synthase (Q97F61; by sequence model); gatA1, Aspartyl/glutamyl-tRNA(Asn/Gln) amidotransferase subunit A-1 (Q97FQ7; by sequence model); carA, Carbamoyl phosphate synthase small chain (Q97FT2; by sequence model); hisH, Imidazole glycerol phosphate synthase subunit HisH (Q97KI0; by sequence model); pdxT, Pyridoxal 5'-phosphate synthase subunit PdxT (Q97LG6; by sequence model)
- Clostridium beijerinckii (strain ATCC 51743 / NCIMB 8052) (Clostridium acetobutylicum): pyrG, CTP synthase (A6LQF6; by sequence model); pdxT, Pyridoxal 5'-phosphate synthase subunit PdxT (A6M3G5; by sequence model)
- Clostridium botulinum (strain 657 / Type Ba4): gatA, Aspartyl/glutamyl-tRNA(Asn/Gln) amidotransferase subunit A (C3KU97; by sequence model); glsA, Glutaminase (C3L2L2; by sequence model)
- Clostridium botulinum (strain ATCC 19397 / Type A): glsA, Glutaminase (A7FX54; by sequence model); gatA, Aspartyl/glutamyl-tRNA(Asn/Gln) amidotransferase subunit A (A7FYL3; by sequence model)
- Clostridium botulinum (strain Alaska E43 / Type E3): gatA, Aspartyl/glutamyl-tRNA(Asn/Gln) amidotransferase subunit A (B2UZ26; by sequence model)
- Clostridium botulinum (strain Eklund 17B / Type B): gatA, Aspartyl/glutamyl-tRNA(Asn/Gln) amidotransferase subunit A (B2TIZ9; by sequence model)
- Clostridium botulinum (strain Hall / ATCC 3502 / NCTC 13319 / Type A): glsA, Glutaminase (A5I5P4; by sequence model); gatA, Aspartyl/glutamyl-tRNA(Asn/Gln) amidotransferase subunit A (A5I6Z3; by sequence model)
- Clostridium botulinum (strain Kyoto / Type A2): gatA, Aspartyl/glutamyl-tRNA(Asn/Gln) amidotransferase subunit A (C1FLD9; by sequence model); glsA, Glutaminase (C1FUY9; by sequence model)
- Clostridium botulinum (strain Langeland / NCTC 10281 / Type F): glsA, Glutaminase (A7GH26; by sequence model); gatA, Aspartyl/glutamyl-tRNA(Asn/Gln) amidotransferase subunit A (A7GIK2; by sequence model)
- Clostridium botulinum (strain Loch Maree / Type A3): pdxT, Pyridoxal 5'-phosphate synthase subunit PdxT (B1KYX4; by sequence model); glsA, Glutaminase (B1KYY3; by sequence model); gatA, Aspartyl/glutamyl-tRNA(Asn/Gln) amidotransferase subunit A (B1L1G9; by sequence model)
- Clostridium botulinum (strain Okra / Type B1): glsA, Glutaminase (B1IKM0; by sequence model); gatA, Aspartyl/glutamyl-tRNA(Asn/Gln) amidotransferase subunit A (B1INF7; by sequence model)
- Clostridium kluyveri (strain ATCC 8527 / DSM 555 / NBRC 12016 / NCIMB 10680 / K1): pdxT, Pyridoxal 5'-phosphate synthase subunit PdxT (A5MZY0; by sequence model); pyrG, CTP synthase (A5N3K4; by sequence model)
- Clostridium kluyveri (strain NBRC 12016): gatA, Aspartyl/glutamyl-tRNA(Asn/Gln) amidotransferase subunit A (B9DWL8; by sequence model); pdxT, Pyridoxal 5'-phosphate synthase subunit PdxT (B9E3V5; by sequence model)
- Clostridium novyi (strain NT): gatA, Aspartyl/glutamyl-tRNA(Asn/Gln) amidotransferase subunit A (A0Q2Q0; by sequence model)
- Clostridium perfringens (strain 13 / Type A): carA, Carbamoyl phosphate synthase small chain (Q8XHB2; by sequence model); pyrG, CTP synthase (Q8XIB3; by sequence model); glsA2, Glutaminase 2 (Q8XIW8; by sequence model); glsA1, Glutaminase 1 (Q8XMU7; by sequence model)
- Clostridium perfringens (strain ATCC 13124 / DSM 756 / JCM 1290 / NCIMB 6125 / NCTC 8237 / Type A): pyrG, CTP synthase (Q0TNA4; by sequence model)
- Clostridium perfringens (strain SM101 / Type A): pyrG, CTP synthase (Q0SQX5; by sequence model)
- Clostridium tetani (strain Massachusetts / E88): gatA, Aspartyl/glutamyl-tRNA(Asn/Gln) amidotransferase subunit A (Q891I1; by sequence model); glsA, Glutaminase (Q898A3; by sequence model)
- Coccidioides immitis (strain RS) (Valley fever fungus): CPA1, Carbamoyl phosphate synthase arginine-specific small chain (Q1DUF5; by similarity)
- Coccidioides posadasii (strain C735) (Valley fever fungus): CPC735_061260, Glutamyl-tRNA(Gln) amidotransferase subunit A, mitochondrial (C5P3I5; by sequence model)
- Colwellia psychrerythraea (strain 34H / ATCC BAA-681) (Vibrio psychroerythus): glsA, Glutaminase (Q47UZ9; by sequence model); pyrG, CTP synthase (Q47WQ9; by sequence model); hisH, Imidazole glycerol phosphate synthase subunit HisH (Q47XB5; by sequence model)
- Coprinopsis cinerea (strain Okayama-7 / 130 / ATCC MYA-4618 / FGSC 9003) (Inky cap fungus) (Hormographiella aspergillata): CC1G_00798, Glutamyl-tRNA(Gln) amidotransferase subunit A, mitochondrial (A8N8S3; by sequence model)
- Coprothermobacter proteolyticus (strain ATCC 35245 / DSM 5265 / OCM 4 / BT): pyrG, CTP synthase (B5Y8A3; by sequence model)
- Corynebacterium ammoniagenes (Brevibacterium ammoniagenes): purQ, Phosphoribosylformylglycinamidine synthase subunit PurQ (Q9RHX0; by sequence model)
- Corynebacterium diphtheriae (strain ATCC 700971 / NCTC 13129 / Biotype gravis): hisH, Imidazole glycerol phosphate synthase subunit HisH (P60598; by sequence model); carA, Carbamoyl phosphate synthase small chain (Q6NH15; by sequence model); gatA, Aspartyl/glutamyl-tRNA(Asn/Gln) amidotransferase subunit A (Q6NHQ1; by sequence model); pdxT, Pyridoxal 5'-phosphate synthase subunit PdxT (Q6NK10; by sequence model)
